MNXR170484: reaction in the MetaNetX namespace

Reaction: 6 diphosphate (MNXM11) + all-trans-nonaprenyl diphosphate (MNXM741170) = (2E,6E)-farnesyl diphosphate (MNXM1363833) + 6 isopentenyl diphosphate (MNXM83)
Mass and charge balanced.
Compounds:
- diphosphate (MNXM11; chebi:33019), HO7P2, charge -3, SMILES [H]OP(=O)([O-])OP(=O)([O-])[O-]
- all-trans-nonaprenyl diphosphate (MNXM741170; chebi:58391), C45H73O7P2, charge -3, SMILES CC(C)=CCC/C(C)=C/CC/C(C)=C/CC/C(C)=C/CC/C(C)=C/CC/C(C)=C/CC/C(C)=C/CC/C(C)=C/CC/C(C)=C/COP(=O)([O-])OP(=O)([O-])[O-]
- (2E,6E)-farnesyl diphosphate (MNXM1363833; chebi:175763), C15H25O7P2, charge -3, SMILES CC(C)=CCC/C(C)=C/CC/C(C)=C/COP(=O)([O-])OP(=O)([O-])[O-]
- isopentenyl diphosphate (MNXM83; chebi:128769), C5H9O7P2, charge -3, SMILES C=C(C)CCOP(=O)([O-])OP(=O)([O-])[O-]

The same reaction in each source database:
- Rhea 55364: 6 isopentenyl diphosphate + (2E,6E)-farnesyl diphosphate = all-trans-nonaprenyl diphosphate + 6 diphosphate
